Relations of Homo sapiens N-(30-(9Z,12Z-octadecadienoyloxy)-tricontanoyl)-sphing-4-enine in HumanCyc, through Pathway Commons
The pairs below are inferred automatically from reactions and complexes. Any citations are for those, not for the pair itself.

N-(30-(9Z,12Z-octadecadienoyloxy)-tricontanoyl)-sphing-4-enine is produced from N-(omega-hydroxytriacontanoyl)sphingosine.